Curated chemical-gene interactions, Comparative Toxicogenomics Database
Organism: Mus musculus

Effects on cell and tissue processes:
- the compound promotes the reaction [INS protein results in increased establishment of protein localization to plasma membrane], in 3T3-L1 Cells (PMID 30591588)
- the compound promotes the reaction [[INS protein results in increased establishment of protein localization to plasma membrane] which affects the localization of SLC2A4 protein], in 3T3-L1 Cells (PMID 30591588)

Compound: flumethasone pivalate (MeSH C005565)
